4-(4-chlorophenyl)-3-methylbut-3-en-2-oxime
Homo sapiens, Comparative Toxicogenomics Database, MeSH C000602225

Interactions in context:
- 4-(4-chlorophenyl)-3-methylbut-3-en-2-oxime inhibits the reaction [[2-chloroethyl ethyl sulfide results in increased activity of TRPA1 protein] which results in increased uptake of Calcium] (PMID 27738742)
- 4-(4-chlorophenyl)-3-methylbut-3-en-2-oxime inhibits the reaction [Mustard Gas results in increased activity of TRPA1 protein] (PMID 27738742, 36693442)
- 4-(4-chlorophenyl)-3-methylbut-3-en-2-oxime inhibits the reaction [[Mustard Gas results in increased activity of TRPA1 protein] which results in increased uptake of Calcium] (PMID 27738742)

Effects on cell and tissue processes:
- 4-(4-chlorophenyl)-3-methylbut-3-en-2-oxime inhibits the reaction [[TRPA1 protein results in increased susceptibility to 2,2',2''-trichlorotriethylamine] which results in decreased cellular metabolic process], in HEK293 Cells (PMID 36693442)
- 4-(4-chlorophenyl)-3-methylbut-3-en-2-oxime inhibits the reaction [Cannabidiol results in increased positive regulation of cytosolic calcium ion concentration], in Satellite Cells, Skeletal Muscle, Cells, Cultured (PMID 30074247)
- 4-(4-chlorophenyl)-3-methylbut-3-en-2-oxime inhibits the reaction [cannabidivarin results in increased positive regulation of cytosolic calcium ion concentration], in Satellite Cells, Skeletal Muscle, Cells, Cultured (PMID 30074247)
- 4-(4-chlorophenyl)-3-methylbut-3-en-2-oxime inhibits the reaction [tetrahydrocannabivarin 9 results in increased positive regulation of cytosolic calcium ion concentration], in Satellite Cells, Skeletal Muscle, Cells, Cultured (PMID 30074247)
